# D-Thevetose
KEGG compound C16287

[Properties]
Formula: C7H14O5
Exact mass: 178.0841
Mol weight: 178.1831

[Cross-references]
PubChem: 47205595
ChEBI: 80423
NIKKAJI: J10.566J
